Participants:
- an N(4)-{beta-D-GlcNAc-(1->2)-alpha-D-Man-(1->3)-[beta-D-GlcNAc-(1->2)-[beta-D-GlcNAc-(1->6)]-alpha-D-Man-(1->6)]-beta-D-Man-(1->4)-beta-D-GlcNAc-(1->4)-beta-D-GlcNAc}-L-asparaginyl-[protein]: GENERIC:17733; reactive part an N(4)-{beta-D-GlcNAc-(1->2)-alpha-D-Man-(1->3)-[beta-D-GlcNAc-(1->2)-[beta-D-GlcNAc-(1->6)]-alpha-D-Man-(1->6)]-beta-D-Man-(1->4)-beta-D-GlcNAc-(1->4)-beta-D-GlcNAc}-L-Asn residue (CHEBI:187874)
- UDP-N-acetyl-alpha-D-glucosamine [UDP-N-acetyl-α-D-glucosamine(2−)]: CHEBI:57705; formula C17H25N3O17P2, charge -2; SMILES CC(=O)N[C@H]1[C@@H](OP(=O)([O-])OP(=O)([O-])OC[C@H]2O[C@@H](n3ccc(=O)[nH]c3=O)[C@H](O)[C@@H]2O)O[C@H](CO)[C@@H](O)[C@@H]1O
- an N(4)-{beta-D-GlcNAc-(1->2)-[beta-D-GlcNAc-(1->4)]-alpha-D-Man-(1->3)-[beta-D-GlcNAc-(1->2)-[beta-D-GlcNAc-(1->6)]-alpha-D-Man-(1->6)]-beta-D-Man-(1->4)-beta-D-GlcNAc-(1->4)-beta-D-GlcNAc}-L-asparaginyl-[protein]: GENERIC:17734; reactive part an N(4)-{beta-D-GlcNAc-(1->2)-[beta-D-GlcNAc-(1->4)]-alpha-D-Man-(1->3)-[beta-D-GlcNAc-(1->2)-[beta-D-GlcNAc-(1->6)]-alpha-D-Man-(1->6)]-beta-D-Man-(1->4)-beta-D-GlcNAc-(1->4)-beta-D-GlcNAc}-L-Asn residue (CHEBI:187875)
- UDP [UDP(3−)]: CHEBI:58223; formula C9H11N2O12P2, charge -3; SMILES O=c1ccn([C@@H]2O[C@H](COP(=O)([O-])OP(=O)([O-])[O-])[C@@H](O)[C@H]2O)c(=O)[nH]1
- H(+) [hydron]: CHEBI:15378; formula H, charge 1; SMILES [H+]
Reaction SMILES (left to right): *N[C@@H](CC(=O)N[C@@H]1O[C@H](CO)[C@@H](O[C@@H]2O[C@H](CO)[C@@H](O[C@@H]3O[C@H](CO[C@H]4O[C@H](CO[C@@H]5O[C@H](CO)[C@@H](O)[C@H](O)[C@H]5NC(C)=O)[C@@H](O)[C@H](O)[C@@H]4O[C@@H]4O[C@H](CO)[C@@H](O)[C@H](O)[C@H]4NC(C)=O)[C@@H](O)[C@H](O[C@H]4O[C@H](CO)[C@@H](O)[C@H](O)[C@@H]4O[C@@H]4O[C@H](CO)[C@@H](O)[C@H](O)[C@H]4NC(C)=O)[C@@H]3O)[C@H](O)[C@H]2NC(C)=O)[C@H](O)[C@H]1NC(C)=O)C(*)=O.CC(=O)N[C@H]1[C@@H](OP(=O)([O-])OP(=O)([O-])OC[C@H]2O[C@@H](N3C=CC(=O)NC3=O)[C@H](O)[C@@H]2O)O[C@H](CO)[C@@H](O)[C@@H]1O>>*N[C@@H](CC(=O)N[C@@H]1O[C@H](CO)[C@@H](O[C@@H]2O[C@H](CO)[C@@H](O[C@@H]3O[C@H](CO[C@H]4O[C@H](CO[C@@H]5O[C@H](CO)[C@@H](O)[C@H](O)[C@H]5NC(C)=O)[C@@H](O)[C@H](O)[C@@H]4O[C@@H]4O[C@H](CO)[C@@H](O)[C@H](O)[C@H]4NC(C)=O)[C@@H](O)[C@H](O[C@H]4O[C@H](CO)[C@@H](O[C@@H]5O[C@H](CO)[C@@H](O)[C@H](O)[C@H]5NC(C)=O)[C@H](O)[C@@H]4O[C@@H]4O[C@H](CO)[C@@H](O)[C@H](O)[C@H]4NC(C)=O)[C@@H]3O)[C@H](O)[C@H]2NC(C)=O)[C@H](O)[C@H]1NC(C)=O)C(*)=O.O=C1C=CN([C@@H]2O[C@H](COP(=O)([O-])OP(=O)([O-])[O-])[C@@H](O)[C@H]2O)C(=O)N1.[H+]
Status: approved, chemically balanced.

Enzymes curated in Swiss-Prot (12 proteins, 10 organisms):
- Bos taurus (Bovine): MGAT4A, Alpha-1,3-mannosyl-glycoprotein 4-beta-N-acetylglucosaminyltransferase A (O77836; physiological direction left-to-right; experimental; PMID:9278430)
- Homo sapiens (Human): MGAT4A, Alpha-1,3-mannosyl-glycoprotein 4-beta-N-acetylglucosaminyltransferase A (Q9UM21; physiological direction left-to-right; experimental; PMID:17006639); MGAT4B, Alpha-1,3-mannosyl-glycoprotein 4-beta-N-acetylglucosaminyltransferase B (Q9UQ53; physiological direction left-to-right; experimental; PMID:17006639)
- Danio rerio (Zebrafish) (Brachydanio rerio): mgat4bQ9UQ53, Alpha-1,3-mannosyl-glycoprotein 4-beta-N-acetylglucosaminyltransferase B (Q6GMK0; physiological direction left-to-right; by similarity)
- Gallus gallus (Chicken): MGAT4A, Alpha-1,3-mannosyl-glycoprotein 4-beta-N-acetylglucosaminyltransferase A (Q5F407; physiological direction left-to-right; by similarity)
- Macaca fascicularis (Crab-eating macaque) (Cynomolgus monkey): MGAT4A, Alpha-1,3-mannosyl-glycoprotein 4-beta-N-acetylglucosaminyltransferase A (Q4R854; physiological direction left-to-right; by similarity)
- Mus musculus (Mouse): Mgat4b, Alpha-1,3-mannosyl-glycoprotein 4-beta-N-acetylglucosaminyltransferase B (Q812F8; physiological direction left-to-right; by similarity); Mgat4a, Alpha-1,3-mannosyl-glycoprotein 4-beta-N-acetylglucosaminyltransferase A (Q812G0; physiological direction left-to-right; by similarity)
- Pongo abelii (Sumatran orangutan) (Pongo pygmaeus abelii): MGAT4A, Alpha-1,3-mannosyl-glycoprotein 4-beta-N-acetylglucosaminyltransferase A (Q5REP8; physiological direction left-to-right; by similarity)
- Rattus norvegicus (Rat): Mgat4a, Alpha-1,3-mannosyl-glycoprotein 4-beta-N-acetylglucosaminyltransferase A (Q5M854; physiological direction left-to-right; by similarity)
- Xenopus laevis (African clawed frog): mgat4a, Alpha-1,3-mannosyl-glycoprotein 4-beta-N-acetylglucosaminyltransferase A (Q6GQI7; physiological direction left-to-right; by similarity)
- Xenopus tropicalis (Western clawed frog) (Silurana tropicalis): mgat4a, Alpha-1,3-mannosyl-glycoprotein 4-beta-N-acetylglucosaminyltransferase A (A4IID1; physiological direction left-to-right; by similarity)

Literature: PMID:17006639

These participants make up RHEA:69619: an N(4)-{beta-D-GlcNAc-(1->2)-alpha-D-Man-(1->3)-[beta-D-GlcNAc-(1->2)-[beta-D-GlcNAc-(1->6)]-alpha-D-Man-(1->6)]-beta-D-Man-(1->4)-beta-D-GlcNAc-(1->4)-beta-D-GlcNAc}-L-asparaginyl-[protein] + UDP-N-acetyl-alpha-D-glucosamine = an N(4)-{beta-D-GlcNAc-(1->2)-[beta-D-GlcNAc-(1->4)]-alpha-D-Man-(1->3)-[beta-D-GlcNAc-(1->2)-[beta-D-GlcNAc-(1->6)]-alpha-D-Man-(1->6)]-beta-D-Man-(1->4)-beta-D-GlcNAc-(1->4)-beta-D-GlcNAc}-L-asparaginyl-[protein] + UDP + H(+)
